Schematic diagram of the BPV system based on a two-species microbial consortium with constrained electron flow
Development of a longevous two-species biophotovoltaics with constrained electron flow. Huawei Zhu, et al. Nat Commun. 2019;10:4282. PMC6753107, F1

Schematic diagram of the BPV system based on a two-species microbial consortium with constrained electron flow. The microbial consortium comprises an engineered cyanobacterium Synechococcus elongatus UTEX 2973 (Syn2973-omcS-ldh) and an engineered Shewanella oneidensis MR-1 (S. oneidensis-ΔnapA). Strain Syn2973-omcS-ldh, equipped with the photosynthetic machinery and a d-lactate synthesis pathway, harvests light to perform H2O photolysis and generates high-energy electrons (e−). The electrons are transferred and the subsequently generated NADPH and ATP are used for CO2 fixation and d-lactate production. Strain S. oneidensis-ΔnapA, a napA deletion mutant, equipped with a d-lactate oxidation pathway and the EET machinery, releases electrons from d-lactate and transfers them to the anode for electricity production. The released CO2 can be re-assimilated by cyanobacteria for d-lactate production. The dotted arrows show the routes of electron transfer in the photosynthetic machinery and EET machinery. PSI/II: photosystem I/II; PQH2: plastoquinol; Cyt b6f: cytochrome b6f complex; PC: plastocyanin; FNR: ferredoxin-NADPH reductase; ATPase: ATP synthase; CBB cycle: Calvin-Benson-Bassham cycle; d-LDH: d-lactate dehydrogenase; Nuo: NADH:ubiquinone oxidoreductase; MQ: menaquinone; CymA: an inner membrane tetraheme cytochrome c; MtrA: a periplasmic decaheme cytochrome c; MtrB: a non-heme outer membrane porin protein; MtrC/OmcA: two outer membrane decaheme c-type cytochromes; NapA: periplasmic nitrate reductase

Automatic matches of the figure's words to Homo sapiens gene names (unchecked): MT-CYB, NAPA, PC
